putative ferrous iron transport protein C
KEGG ortholog K10123
Symbol: feoC

Functional classification
- KEGG Orthology (KO) > Brite Hierarchies > Protein families: signaling and cellular processes > Transporters
- Transporters > Other transporters > Others

References
- Weaver EA et al. FeoA and FeoC are essential components of the Vibrio cholerae ferrous iron uptake system, and FeoC interacts with FeoB. J Bacteriol 195:4826-35 (2013) doi:10.1128/JB.00738-13
